A lipid-related gene of Arabidopsis thaliana (LIPID MAPS Proteome Database).

EC Number: 2.3.1.75
Catalytic Activity: Acyl-CoA + a long-chain alcohol = CoA + a long-chain ester.
Function: Catalyzes the final step in the synthesis of long-chain linear esters (waxes). {ECO:0000250}.
Similarity: Belongs to the wax synthase family. {ECO:0000305}.
Subcellular Location: Membrane {ECO:0000305}; Multi-pass membrane protein {ECO:0000305}.
BioCyc pathways: cuticular wax biosynthesis; wax esters biosynthesis I
GO function: long-chain-alcohol O-fatty-acyltransferase activity (IEA)
GO process: lipid metabolic process (IEA)
GO component: integral component of membrane (IEA)
Domains: Wax synthase

Name of this entry: AT5G55360, putative long-chain-alcohol O-fatty-acyltransferase 3 (Arabidopsis thaliana).